# nr2f1b, nuclear receptor subfamily 2, group F, member 1b (Danio rerio)

Lipid-related gene in the LIPID MAPS Proteome Database (LMP011675). Gene ID 393564. UniProt Q6PH18.

Synonyms: nr2f1l; zgc:65854; zgc:77353
Function: Putative transcription factor that is required in photoreceptor cells precursors during eye development.
Similarity: Belongs to the nuclear hormone receptor family. NR2 subfamily.
Similarity: Contains 1 nuclear receptor DNA-binding domain.
Subcellular Location: Nucleus {ECO:0000255 PROSITE- ProRule:PRU00407}.
Tissue Specificity: Expressed the retina, where expression is restricted to the outer nuclear layer.
GO function: ligand-activated sequence-specific DNA binding RNA polymerase II transcription factor activity (IEA); sequence-specific DNA binding (IEA); steroid hormone receptor activity (IEA); zinc ion binding (IEA)
GO component: nucleus (IEA)
Domains: Nuclear hormone receptor, ligand-binding; Nuclear hormone receptor, ligand-binding, core; Steroid hormone receptor; Transcription factor COUP; Zinc finger, NHR/GATA-type; Zinc finger, nuclear hormone receptor-type